Caption: Naïve immune cells rely on glycolysis and oxidative phosphorylation as the main metabolic pathways to generate ATP. Glycolysis is the catabolic process in which glucose is converted into pyruvate. Extracellular glucose is imported into cells by GLUT1 (SLC2A1 gene). Subsequent intracellular processing of glucose yields two pyruvate molecules and two ATP molecules by a series of enzymatic reactions. At sufficient O2 tension, pyruvate is imported in mitochondria and converted into acetyl‐coA and enters the tricarboxylic acid cycle (TCA cycle, a.k.a. Kreb's cycle), after which each pyruvate yields 17 ATP molecules by the electron transport chain (ETC) and oxidative phosphorylation. Upon activation of immune cells, the glycolysis pathway is upregulated under the control of HIF‐1α. The metabolic pathway shifts from oxidative phosphorylation to aerobic glycolysis, also referred to as the Warburg effect, to meet the increased energy demand in activated immune cells. Despite the presence of abundant O2 in the environment, glucose is then directly metabolized into lactate. Although energetically less favorable (glycolysis generates 2 molecules of ATP out of 1 molecule glucose, whereas oxidative phosphorylation provides 36 ATP molecules), aerobic glycolysis allows higher velocity of glycolysis and thus faster ATP production, as well as provides important precursors for the synthesis of lipids, amino acids, and nucleotides required for proliferation. Interfering with aerobic glycolysis in immune cells has been shown to undermine their anti‐infectious activities, highlighting the importance of this altered metabolism in activated immune cells.
Paper: Reprogramming of basic metabolic pathways in microbial sepsis: therapeutic targets at last?. Lise Van Wyngene, et al. EMBO Mol Med. 2018 Aug;10(8):e8712. PMC6079534, F1
Pathway figure: Reprogramming of basic metabolic pathways in microbial sepsis: therapeutic targets at last?
